Organism: Synechococcus sp. (strain CC9605)

Sub-pathway: biotin from 7,8-diaminononanoate
Step 2 of 2: Biotin synthase, gene bioB (Syncc9605_1632), UniProt Q3AJ51, EC 2.8.1.6
  (4R,5S)-dethiobiotin + (sulfur carrier)-SH + 2 reduced [2Fe-2S]-[ferredoxin] + 2 S-adenosyl-L-methionine = (sulfur carrier)-H + biotin + 2 5'-deoxyadenosine + 2 L-methionine + 2 oxidized [2Fe-2S]-[ferredoxin] [RHEA:22060]
  Cofactors: [4Fe-4S] cluster, [2Fe-2S] cluster
  Evidence for the pathway: by sequence model

Pathway: biotin biosynthesis (cofactor biosynthesis) in Synechococcus sp. (strain CC9605).
